guanine nucleotide-binding protein G(olf) subunit alpha
KEGG ortholog K04633
Symbol: GNAL

Pathways:
- Calcium signaling pathway (map04020)
- Neuroactive ligand signaling (map04082)
- Dopaminergic synapse (map04728)
- Olfactory transduction (map04740)
- Parkinson disease (map05012)
- Chagas disease (map05142)
- Amoebiasis (map05146)

Diseases:
- Primary dystonia (H00831)

Functional classification:
- KEGG Orthology (KO) > Brite Hierarchies > Protein families: signaling and cellular processes > GTP-binding proteins
- GTP-binding proteins > Heterotrimeric G-proteins > Alpha Subunits > Alpha type 2 (Gs)

Genes in model organisms:
- Homo sapiens (human): GNAL
- Mus musculus (house mouse): Gnal
- Rattus norvegicus (rat): Gnal
- Danio rerio (zebrafish): gnal2, gnal

References:
- Zigman JM et al. Human G(olf) alpha: complementary deoxyribonucleic acid structure and expression in pancreatic islets and other tissues outside the olfactory neuroepithelium and  central nervous system. Endocrinology 133:2508-14 (1993) PMID:8243272
- Wettschureck N and Offermanns S. Mammalian G proteins and their cell type specific functions. Physiol Rev 85:1159-204 (2005) doi:10.1152/physrev.00003.2005
